Possible Homo sapiens genes, matched automatically to the figure's text: RIT1, KRAS, CUL3, HRAS, RRAS, NF1

Caption: LZTR1 inhibits the RAS/MAPK signaling pathway by regulating RIT1 in NS and GBM. (A) NS-related RIT1 mutations do not occur in codons analogous to the classic Gly12, Gly13, and Gln61 alleles compared with other RAS-superfamily proteins, although they are clustered around the switch II region. (B) LZTR1 induces polyubiquitination and degradation of RIT1 to inhibit the RAS/MAPK signaling pathway. By contrast, mutations in LZTR1 or RIT1 prevent the formation of the substrate-LZTR1-CUL3 complex, resulting in insufficient degradation of RIT1, abnormal activation of RAS/MAPK signaling, leading to the occurrence of NS or GBM. (C) LZTR1 regulates RAS/MAPK signaling, and mutations in LZTR1 or RAS-superfamily proteins lead to excessive activation of the RAS/MAPK signaling pathways, eventually resulting in NS and GBM. LZTR1 inhibits the occurrence of schwannomatosis, although the specific mechanism remains unclear. The relationship between NF1, which serves as a negative regulator of the RAS signaling pathway, and LZTR1 remains to be studied. LZTR1, leucine zipper-like transcription regulator 1; RIT1, RAS-like without CAAX1; CUL, cullin; NS, Noonan syndrome; GBM, glioblastoma; NF1, neurofibromin 1; RBX, RING box protein; WT, wild-type; Mut, mutant; UB, ubiquitin; P, pyrophosphate.
Paper: LZTR1: A promising adaptor of the CUL3 family. Hui Zhang, et al. Oncol Lett. 2021 Jul;22(1):564. PMC8185703, F2
Pathway figure: LZTR1: A promising adaptor of the CUL3 family
